Xrcc2 (MGI:MGI:1927345)
Organism: Mus musculus
Type: Gene Ontology causal activity model

Annotated activities:
- Xrcc2 acts causally upstream of or within DNA damage response (occurs in fibroblast) [PMID 16777961]
- Xrcc2 acts causally upstream of or within somitogenesis [PMID 17116431]
- Xrcc2 acts causally upstream of or within negative regulation of neuron apoptotic process (occurs in forebrain) [PMID 16777961]
- Xrcc2 acts causally upstream of or within in utero embryonic development [PMID 16777961]
- Xrcc2 acts causally upstream of or within DNA damage response (occurs in totipotent stem cell) [PMID 15979950]
- Xrcc2 acts causally upstream of or within positive regulation of neurogenesis [PMID 16777961]
- Xrcc2 acts causally upstream of or within multicellular organism growth [PMID 17116431]
- Xrcc2 acts causally upstream of or within double-strand break repair via homologous recombination (occurs in forebrain) [PMID 16777961]
- Xrcc2 acts causally upstream of or within response to gamma radiation (occurs in fibroblast) [PMID 16777961]
- Xrcc2 acts causally upstream of or within regulation of fibroblast apoptotic process [PMID 17116431]
- Xrcc2 acts causally upstream of or within response to X-ray [PMID 15979950]
- Xrcc2 acts causally upstream of or within neurogenesis [PMID 17116431]
- Xrcc2 has protein binding; input Q9EP87 [PMID 19327148]
- Xrcc2 has protein binding; input Rad51d [PMID 19327148, PMID 20813759]